EC 2.6.1.81: succinylornithine transaminase (BRENDA)
Reaction: N2-succinyl-L-ornithine + 2-oxoglutarate = N-succinyl-L-glutamate 5-semialdehyde + L-glutamate
Class: Transferases > Transferring nitrogenous groups > Transaminases
Synonyms: More, N2-succinylornithine 5-aminotransferase, SOAT, SOT, succinylornithine 5-aminotransferase, succinylornithine aminotransferase
BRENDA pathways: arginine metabolism; proline metabolism
KEGG pathways: Arginine and proline metabolism; Biosynthesis of secondary metabolites
MetaCyc pathways: L-Ndelta-acetylornithine biosynthesis; L-arginine degradation I (arginase pathway); L-arginine degradation II (AST pathway); L-arginine degradation VI (arginase 2 pathway); L-arginine degradation XIII (reductive Stickland reaction); L-citrulline biosynthesis; L-ornithine biosynthesis II; L-proline biosynthesis III (from L-ornithine)

Stalon, V.; Vander Wauven, C.; Momin, P.; Legrain, C. Catabolism of arginine, citrulline and ornithine by Pseudomonas and related bacteria (1987), J. Gen. Microbiol., 133, 2487-2495.
Organisms: Burkholderia cepacia, Oceanimonas doudoroffii, Pseudomonas aeruginosa, Pseudomonas chlororaphis subsp. aureofaciens, Pseudomonas fluorescens, Pseudomonas formicans, Pseudomonas mendocina, Pseudomonas putida, Trinickia caryophylli, Vogesella indigofera
Natural substrates and products: N2-succinyl-L-ornithine + 2-oxoglutarate -> N-succinyl-L-glutamate 5-semialdehyde + L-glutamate (key enzyme in the group of pdx gene-encoded enzymes involved in the de novo synthesis of vitamin B6) [Burkholderia cepacia]; N2-succinyl-L-ornithine + 2-oxoglutarate -> N-succinyl-L-glutamate 5-semialdehyde + L-glutamate (step in metabolic conversion of L-arginine into L-glutamate, pathway succinylornithine and competing pathways overview) [Pseudomonas fluorescens, Pseudomonas aeruginosa, Pseudomonas putida, Pseudomonas mendocina, Pseudomonas chlororaphis subsp. aureofaciens, Trinickia caryophylli]; N2-succinyl-L-ornithine + 2-oxoglutarate -> N-succinyl-L-glutamate 5-semialdehyde + L-glutamate (step in metabolic conversion of L-arginine into L-glutamate, succinylornithine pathway and competing pathways, overview) [Pseudomonas aeruginosa, Vogesella indigofera, Oceanimonas doudoroffii, Pseudomonas formicans]
Substrates and products: N2-succinyl-L-ornithine + 2-oxoglutarate -> N-succinyl-L-glutamate 5-semialdehyde + L-glutamate [Pseudomonas fluorescens, Pseudomonas aeruginosa, Pseudomonas putida, Pseudomonas mendocina, Burkholderia cepacia, Vogesella indigofera, Oceanimonas doudoroffii, Pseudomonas chlororaphis subsp. aureofaciens, Trinickia caryophylli, Pseudomonas formicans]
Cofactors: pyridoxal 5'-phosphate [Pseudomonas fluorescens, Pseudomonas aeruginosa, Pseudomonas putida, Pseudomonas mendocina, Burkholderia cepacia, Vogesella indigofera, Oceanimonas doudoroffii, Pseudomonas chlororaphis subsp. aureofaciens, Trinickia caryophylli, Pseudomonas formicans]
Activators (+): arginine induces the enzymes of the entire pathway, while citrulline, and ornithine suppress them [Pseudomonas putida, Trinickia caryophylli]; arginine induces the enzymes of the entire pathway, while glutamate and ornithine suppress them [Pseudomonas chlororaphis subsp. aureofaciens]; arginine induces the enzymes of the entire pathway, while glutamate, and ornithine suppress them [Oceanimonas doudoroffii]; arginine induces the enzymes of the entire pathway, while ornithine, glucose and ammonium suppress them [Pseudomonas aeruginosa]; arginine induces the enzymes of the entire pathway, while ornithine, glucose, and ammonium suppress them [Pseudomonas formicans]; arginine induces the enzymes of the entire pathway, while ornithine, succinate and ammonium suppress them [Pseudomonas fluorescens, Pseudomonas mendocina]; arginine induces the enzymes of the entire pathway, while succinate and ammonium suppress them [Pseudomonas aeruginosa, Vogesella indigofera]; arginine induces the enzymes of the entire pathway, while succinate, citrulline, ornithine, and ammonium suppress them [Burkholderia cepacia]
Inhibitors (-): arginine induces the enzymes of the entire pathway, while succinate, citrulline, ornithine, and ammonium suppress them [Burkholderia cepacia]; arginine induces the enzymes of the entire pathway, while glutamate, and ornithine suppress them [Oceanimonas doudoroffii]; arginine induces the enzymes of the entire pathway, while ornithine, glucose and ammonium suppress them; arginine induces the enzymes of the entire pathway, while succinate and ammonium suppress them [Pseudomonas aeruginosa]; arginine induces the enzymes of the entire pathway, while glutamate and ornithine suppress them [Pseudomonas chlororaphis subsp. aureofaciens]; arginine induces the enzymes of the entire pathway, while ornithine, succinate and ammonium suppress them [Pseudomonas fluorescens, Pseudomonas mendocina]; arginine induces the enzymes of the entire pathway, while ornithine, glucose, and ammonium suppress them [Pseudomonas formicans]; arginine induces the enzymes of the entire pathway, while citrulline, and ornithine suppress them [Pseudomonas putida]; arginine induces the enzymes of the entire pathway, while glutamate suppresses them [Trinickia caryophylli]; arginine induces the enzymes of the entire pathway, while ornithine, citrulline, and glutamate suppress them [Vogesella indigofera]
Specific activity: 0.017 µmol/min/mg (glucose/ammonium-grown cells, cell extract) [Pseudomonas aeruginosa]; 0.017 µmol/min/mg (succinate/ammonium-grown cells, cell extract) [Pseudomonas mendocina]; 0.025 µmol/min/mg (succinate/ammonium-grown cells, cell extract) [Pseudomonas aeruginosa]; 0.027 µmol/min/mg (succinate/ammonium-grown cells, cell extract) [Burkholderia cepacia]; 0.03 µmol/min/mg (succinate/ammonium-grown cells, cell extract) [Pseudomonas fluorescens]; 0.038 µmol/min/mg (glucose/ammonium-grown cells, cell extract) [Pseudomonas formicans]; 0.056 µmol/min/mg (glutamate-grown cells, cell extract) [Pseudomonas chlororaphis subsp. aureofaciens]; 0.07 µmol/min/mg (glutamate-grown cells, induced enzyme, cell extract) [Trinickia caryophylli]; 0.07 µmol/min/mg (ornithine-grown cells, induced enzyme or succinate/ammonium-grown cells, cell extract) [Pseudomonas putida]; 0.07 µmol/min/mg (ornithine-grown cells, induced enzyme, cell extract) [Pseudomonas mendocina]; 0.075 µmol/min/mg (ornithine-grown cells, induced enzyme, cell extract) [Pseudomonas aeruginosa]; 0.083 µmol/min/mg (ornithine-grown cells, induced enzyme, cell extract) [Pseudomonas fluorescens]; 0.09 µmol/min/mg (citrulline-grown cells, induced enzyme, cell extract) [Pseudomonas putida]; 0.11 µmol/min/mg (ornithine-grown cells, induced enzyme, cell extract) [Burkholderia cepacia, Pseudomonas chlororaphis subsp. aureofaciens]; 0.112 µmol/min/mg (citrulline-grown cells, induced enzyme, cell extract) [Burkholderia cepacia]; 0.14 µmol/min/mg (glutamate-grown cells, cell extract) [Vogesella indigofera]; 0.25 µmol/min/mg (ornithine-grown cells, induced enzyme, cell extract) [Oceanimonas doudoroffii]; 0.3 µmol/min/mg (glutamate-grown cells, cell extract) [Oceanimonas doudoroffii]; 0.33 µmol/min/mg (arginine-grown cells, induced enzyme, cell extract) [Pseudomonas putida]; 0.36 µmol/min/mg (ornithine-grown cells, induced enzyme, cell extract) [Pseudomonas aeruginosa]; 0.37 µmol/min/mg (arginine-grown cells, induced enzyme, cell extract) [Pseudomonas mendocina]; 0.57 µmol/min/mg (citrulline-grown cells, induced enzyme, cell extract) [Vogesella indigofera]; 0.58 µmol/min/mg (ornithine-grown cells, induced enzyme, cell extract) [Pseudomonas formicans]; 0.69 µmol/min/mg (arginine-grown cells, induced enzyme, cell extract) [Pseudomonas aeruginosa]; 0.77 µmol/min/mg (arginine-grown cells, induced enzyme, cell extract) [Pseudomonas fluorescens]; 0.9 µmol/min/mg (arginine-grown cells, induced enzyme, cell extract) [Pseudomonas chlororaphis subsp. aureofaciens]; 0.97 µmol/min/mg (ornithine-grown cells, induced enzyme, cell extract) [Vogesella indigofera]; 1.06 µmol/min/mg (arginine-grown cells, induced enzyme, cell extract) [Pseudomonas aeruginosa]; 1.07 µmol/min/mg (arginine-grown cells, induced enzyme, cell extract) [Burkholderia cepacia]; 1.12 µmol/min/mg (arginine-grown cells, induced enzyme, cell extract) [Pseudomonas formicans]; 1.38 µmol/min/mg (arginine-grown cells, induced enzyme, cell extract) [Oceanimonas doudoroffii]; 1.77 µmol/min/mg (arginine-grown cells, induced enzyme, cell extract) [Trinickia caryophylli]; 2.33 µmol/min/mg (arginine-grown cells, induced enzyme, cell extract) [Vogesella indigofera]
Source tissue: culture condition:arginine-grown cell [Pseudomonas fluorescens, Pseudomonas aeruginosa, Pseudomonas putida, Pseudomonas mendocina, Burkholderia cepacia, Vogesella indigofera, Oceanimonas doudoroffii, Pseudomonas chlororaphis subsp. aureofaciens, Trinickia caryophylli, Pseudomonas formicans]; culture condition:citrulline-grown cell [Pseudomonas putida, Burkholderia cepacia, Vogesella indigofera]; culture condition:glucose/ammonium-grown cell [Pseudomonas aeruginosa, Pseudomonas formicans]; culture condition:glutamate-grown cell [Vogesella indigofera, Oceanimonas doudoroffii, Pseudomonas chlororaphis subsp. aureofaciens, Trinickia caryophylli]; culture condition:ornithine-grown cell [Pseudomonas fluorescens, Pseudomonas aeruginosa, Pseudomonas putida, Pseudomonas mendocina, Burkholderia cepacia, Vogesella indigofera, Oceanimonas doudoroffii, Pseudomonas chlororaphis subsp. aureofaciens, Pseudomonas formicans]; culture condition:succinate/ammonium-grown cell [Pseudomonas fluorescens, Pseudomonas aeruginosa, Pseudomonas putida, Pseudomonas mendocina, Burkholderia cepacia]
pH optimum: 8.5 (assay at) [Pseudomonas fluorescens, Pseudomonas aeruginosa, Pseudomonas putida, Pseudomonas mendocina, Burkholderia cepacia, Vogesella indigofera, Oceanimonas doudoroffii, Pseudomonas chlororaphis subsp. aureofaciens, Trinickia caryophylli, Pseudomonas formicans]
Temperature optimum: 37 °C (assay at) [Pseudomonas fluorescens, Pseudomonas aeruginosa, Pseudomonas putida, Pseudomonas mendocina, Burkholderia cepacia, Vogesella indigofera, Oceanimonas doudoroffii, Pseudomonas chlororaphis subsp. aureofaciens, Trinickia caryophylli, Pseudomonas formicans]
Names used: SOAT [Pseudomonas fluorescens, Pseudomonas aeruginosa, Pseudomonas putida, Pseudomonas mendocina, Burkholderia cepacia, Vogesella indigofera, Oceanimonas doudoroffii, Pseudomonas chlororaphis subsp. aureofaciens, Trinickia caryophylli, Pseudomonas formicans]; succinylornithine aminotransferase [Pseudomonas fluorescens, Pseudomonas aeruginosa, Pseudomonas putida, Pseudomonas mendocina, Burkholderia cepacia, Vogesella indigofera, Oceanimonas doudoroffii, Pseudomonas chlororaphis subsp. aureofaciens, Trinickia caryophylli, Pseudomonas formicans]

Vander Wauven, C.; Jann, A.; Haas, D.; Leisinger, T.; Stalon, V. N2-Succinylornithine in ornithine catabolism of Pseudomonas aeruginosa (1988), Arch. Microbiol., 150, 400-404.
Organisms: Pseudomonas aeruginosa
Protein: gene aruC, wild-type strain PAO1
Natural substrates and products: N2-succinyl-L-ornithine + 2-oxoglutarate -> N-succinyl-L-glutamate 5-semialdehyde + L-glutamate (step in metabolic conversion of L-arginine into L-glutamate, pathway and regulation overview)
Substrates and products: N2-succinyl-L-ornithine + 2-oxoglutarate -> N-succinyl-L-glutamate 5-semialdehyde + L-glutamate
Cofactors: pyridoxal 5'-phosphate
Inhibitors (-): aminooxoacetic acid (leads to accumulation of succinyl-L-ornithine in vivo)
KM: specific activity in several aru mutant strains; 0.42 mM for N2-succinyl-L-ornithine (wild-type strain PAO1)
Variants: aru mutants of strain PAO are unable to utilize L-arginine as the sole carbon and nitrogen source under aerobic conditions, while oru mutant strains are affected in ornithine utilization, oru- strains PAO968, PAO977, PAO2057, PAO958, and PAO961 show strongly reduced enzyme activity, while oru- strains PAO974, PAO957, PAO997, and PAO1007 have normal or elevated enzyme activity, overview
pH optimum: 7 (assay at)
Temperature optimum: 37 °C (assay at)
Names used: N2-succinylornithine 5-aminotransferase; SOAT; succinylornithine 5-aminotransferase

Itoh, Y. Cloning and characterization of the aru genes encoding enzymes of the catabolic arginine succinyltransferase pathway in Pseudomonas aeruginosa (1997), J. Bacteriol., 179, 7280-7290.
Organisms: Pseudomonas aeruginosa
Protein: aruC (O30508) (gene aruC)
Natural substrates and products: N2-succinyl-L-ornithine + 2-oxoglutarate -> N-succinyl-L-glutamate 5-semialdehyde + L-glutamate (the enzyme is involved in the catabolic arginine succinyltransferase pathway, regulation, overview)
Substrates and products: the bifunctional enzyme is also active with N2-acetyl-L-ornithine performing the reaction of the N2-acetylornithine transaminase, EC 2.6.1.11; N2-succinyl-L-ornithine + 2-oxoglutarate -> N-succinyl-L-glutamate 5-semialdehyde + L-glutamate
Cofactors: pyridoxal 5'-phosphate
Cloning: gene aruC, i.e. argD, is part of the aru gene cluster, DNA and amino acid sequence determination and analysis of the aru gene cluster, determination of the regulatory gene, expression in Escherichia coli
Names used: see also EC 2.6.1.11; SOAT

Schneider, B.L.; Kiupakis, A.K.; Reitzer, L.J. Arginine catabolism and the arginine succinyltransferase pathway in Escherichia coli (1998), J. Bacteriol., 180, 4278-4286.
Organisms: Escherichia coli K-12, Klebsiella aerogenes
Natural substrates and products: N2-succinyl-L-ornithine + 2-oxoglutarate -> N2-succinyl-L-glutamate 5-semialdehyde + L-glutamate (the enzyme is involved in the catabolic arginine succinyltransferase, AST, pathway, arginine catabolism overview, regulation of the enzyme activity depends on the ability to utilize arginine as carbon and nirogen source, other nutrients influence the enzyme expression, overview) [Klebsiella aerogenes]; N2-succinyl-L-ornithine + 2-oxoglutarate -> N2-succinyl-L-glutamate 5-semialdehyde + L-glutamate (the enzyme is involved in the catabolic arginine succinyltransferase, AST, pathway, arginine catabolism overview, regulation of the enzyme activity depends on the ability to utilize arginine as carbon and nitrogen source, other nutrients influence the enzyme expression, overview) [Escherichia coli K-12]
Substrates and products: N2-succinyl-L-ornithine + 2-oxoglutarate -> N2-succinyl-L-glutamate 5-semialdehyde + L-glutamate [Klebsiella aerogenes, Escherichia coli K-12]
Cofactors: pyridoxal 5'-phosphate [Klebsiella aerogenes, Escherichia coli K-12]
Activators (+): arginine induces the enzyme in cells grown on glucose and arginine [Escherichia coli K-12]; arginine induces the enzyme, glutamine slightly induces the enzyme [Klebsiella aerogenes]
Inhibitors (-): NH4+ suppresses the enzyme expression, utilization of carbon sources other than glucose that are frequently involved in catabolic repression [Escherichia coli K-12]; NH4+ suppresses the enzyme expression, utilization of carbon sources other than glucose frequently involved catabolic repression [Klebsiella aerogenes]
Source tissue: culture condition:arginine-grown cell [Klebsiella aerogenes]; culture condition:glucose/arginine-grown cell [Escherichia coli K-12]; Escherichia coli is not able to grow on arginine as sole carbon, energy, and nitrogen source [Escherichia coli K-12]; Klebsiella aerogenes is able to grow on arginine as sole carbon, energy, and nitrogen source [Klebsiella aerogenes]
Variants: construction of disruption and of overexpression mutants showing reduced and increased enzyme activities compared to the wild-type, respectively [Escherichia coli K-12]
Purification: from strain W3110, by ammonium sulfate fractionation, ion exchange chromatography, gel filtration, and hydrophobic interaction chromatography [Escherichia coli K-12]
Names used: SOT [Klebsiella aerogenes, Escherichia coli K-12]; succinylornithine aminotransferase [Klebsiella aerogenes, Escherichia coli K-12]

Vander Wauven, C.; Stalon, V. Occurrence of succinyl derivatives in the catabolism of arginine in Pseudomonas cepacia (1985), J. Bacteriol., 164, 882-886.
Organisms: Burkholderia cepacia, Burkholderia cepacia NCTC 10743
Natural substrates and products: N2-succinyl-L-ornithine + 2-oxoglutarate -> N-succinyl-L-glutamate 5-semialdehyde + L-glutamate (step in metabolic conversion of L-arginine into L-glutamate, pathway overview) [Burkholderia cepacia]
Substrates and products: N2-succinyl-L-ornithine + 2-oxoglutarate -> N-succinyl-L-glutamate 5-semialdehyde + L-glutamate [Burkholderia cepacia]
Cofactors: pyridoxal 5'-phosphate [Burkholderia cepacia]
Activators (+): arginine induces the enzyme, enzyme induction by arginine is diminished by addition of succinate, L-glutamate or NH4+ in the growth medium, overview [Burkholderia cepacia]
Inhibitors (-): aminooxoacetic acid [Burkholderia cepacia]; arginine induces the enzyme, enzyme induction by arginine is diminished by addition of succinate, L-glutamate or NH4+ in the growth medium, overview [Burkholderia cepacia]
KM: 1.25 mM for N2-succinyl-L-ornithine (pH 8.5, 37°C, cell extract) [Burkholderia cepacia]
Specific activity: 0.027 µmol/min/mg (succinate/ammonium-grown cells, cell extract) [Burkholderia cepacia]; 1.07 µmol/min/mg (arginine-grown cells, induced enzyme, cell extract) [Burkholderia cepacia]
Source tissue: culture condition:arginine-grown cell [Burkholderia cepacia]
pH optimum: 8.6 [Burkholderia cepacia]
Temperature optimum: 37 °C (assay at) [Burkholderia cepacia]
Names used: succinylornithine aminotransferase [Burkholderia cepacia]

Jann, A.; Stalon, V.; Wauven, C.V.; Leisinger, T.; Haas, D. N-Succinylated intermediates in an arginine catabolic pathway of Pseudomonas aeruginosa (1986), Proc. Natl. Acad. Sci. USA, 83, 4937-4941.
Organisms: Pseudomonas aeruginosa, Pseudomonas aeruginosa PAO
Natural substrates and products: N2-succinyl-L-ornithine + 2-oxoglutarate -> N-succinyl-L-glutamate 5-semialdehyde + L-glutamate (step in metabolic conversion of L-arginine into L-glutamate, pathway overview) [Pseudomonas aeruginosa, Pseudomonas aeruginosa PAO]
Substrates and products: N2-succinyl-L-ornithine + 2-oxoglutarate -> N-succinyl-L-glutamate 5-semialdehyde + L-glutamate [Pseudomonas aeruginosa, Pseudomonas aeruginosa PAO]
Cofactors: pyridoxal 5'-phosphate [Pseudomonas aeruginosa]
Activators (+): arginine induces the enzymes of the entire pathway, while succinate and ammonium suppress them [Pseudomonas aeruginosa]
Inhibitors (-): aminooxoacetic acid (leads to accumulation of succinyl-L-ornithine in vivo) [Pseudomonas aeruginosa]; arginine induces the enzymes of the entire pathway, while succinate and ammonium suppress them [Pseudomonas aeruginosa]
pH optimum: 7 (assay at) [Pseudomonas aeruginosa]
Temperature optimum: 37 °C (assay at) [Pseudomonas aeruginosa]

Newman, J.; Seabrook, S.; Surjadi, R.; Williams,C.C.; Lucent, D.; Wilding, M.; Scott, C.; Peat, T.S. Determination of the structure of the catabolic N-succinylornithine transaminase (AstC) from Escherichia coli (2013), PLoS One, 8, e58298.
Organisms: Escherichia coli, Escherichia coli BL21-DE3
Protein: A0A140N9B6 [Escherichia coli, Escherichia coli BL21-DE3]
Substrates and products: L-ornithine + 2-oxoglutarate -> L-glutamate 5-semialdehyde + L-glutamate [Escherichia coli, Escherichia coli BL21-DE3]; N2-acetyl-L-ornithine + 2-oxoglutarate -> N-acetyl-L-glutamate 5-semialdehyde + L-glutamate [Escherichia coli, Escherichia coli BL21-DE3]; N2-succinyl-L-ornithine + 2-oxoglutarate -> N-succinyl-L-glutamate 5-semialdehyde + L-glutamate [Escherichia coli, Escherichia coli BL21-DE3]
Cofactors: pyridoxal 5'-phosphate [Escherichia coli]
KM: 0.284 mM for N2-succinyl-L-ornithine (pH 8.0, temperature not specified in the publication) [Escherichia coli]; 0.338 mM for N2-Acetyl-L-ornithine (pH 8.0, temperature not specified in the publication) [Escherichia coli]; 4.391 mM for L-ornithine (pH 8.0, temperature not specified in the publication) [Escherichia coli]
kcat: 3 s-1 for N2-succinyl-L-ornithine (pH 8.0, temperature not specified in the publication) [Escherichia coli]; 3.5 s-1 for L-ornithine (pH 8.0, temperature not specified in the publication) [Escherichia coli]; 4.7 s-1 for N2-Acetyl-L-ornithine (pH 8.0, temperature not specified in the publication) [Escherichia coli]
kcat/KM: 0.8 mM-1 s-1 for L-ornithine (pH 8.0, temperature not specified in the publication) [Escherichia coli]; 10.56 mM-1 s-1 for N2-succinyl-L-ornithine (pH 8.0, temperature not specified in the publication) [Escherichia coli]; 13.9 mM-1 s-1 for N2-Acetyl-L-ornithine (pH 8.0, temperature not specified in the publication) [Escherichia coli]
Thermal stability: 43.5 °C (apo-protein) [Escherichia coli]; 46 °C (enzyme reconstituetd from apo-protein) [Escherichia coli]
Crystal structure: structure of apo and holo-Ast C and of the enzyme complexed with its physiological substrate, succinylornithine, to 2.2-2.75 A resolution. Docking studies support that AstC has a strong preference for acylated ornithine species over ornithine itself, and suggest that the increase in specificity associated with acylation is caused by steric and desolvation effects rather than specific interactions between the substrate and enzyme [Escherichia coli]
Renaturation: the holo-enzyme can be reconstituted by the addition of pyridoxal 5'-phosphate to the apo-protein. The reconstituted enzyme is more heat stable than the apo-protein [Escherichia coli]
Names used: AstC [Escherichia coli]